A compound

[Properties]
* Formula: C20H31FO3
* Exact mass: 338.2257
* Mol weight: 338.46

The compound described above: 11beta,17beta-Dihydroxy-9alpha-fluoro-17alpha-methyl-5alpha-androstan-3-one
KEGG compound C15338

[Cross-references]
* PubChem: 17396335
* ChEBI: 79840
* NIKKAJI: J2.793.895G
